Human endometrial receptivity
Gene expression profile of human endometrial receptivity: comparison between natural and stimulated cycles for the same patients. Delphine Haouzi, et al. Hum Reprod. ;24(6):1436-1445. PMC2871799, Figure 6

To identify differential distributions of KEGG pathways, we performed a FatiGO+ analysis with the two lists of genes up-regulated gene during endometrial receptivity of the natural and stimulated cycles. There were numerous differences, between the natural and stimulated cycles, in main systems involved in the implantation process, such as the TGFβ signaling pathway, the complement and coagulation cascades, and leukocyte transendothelial migration. Red, genes up-regulated in natural cycles; pink, genes up-regulated in stimulated cycles.

Automatic matches of the figure's words to Homo sapiens gene names (unchecked): CHRD, MB, DCN, FST, PROS1, PROC, BMP6, MASP1, SERPINF2, F2, C2, C3, PLG, FGB, SMAD3, RAC2, ITGAL, ITGB2, JAM3, TGFBR1, BDKRB2
